A biosynthetic gene cluster
Organism: Fusarium graminearum (NCBI taxon 5518)
Biosynthetic class: NRPS, Type I; PKS
Locus: DQ019316.1
Annotation: completeness unknown, quality questionable.

Genes, in cluster order
- ALD (ABB90277.1; 497 aa, - strand): aldehyde dehydrogenase. predicted role: biosynthetic, additional; domains Aldedh
- HET (ABB90278.1; 1250 aa, - strand): heterokaryon incompatibility protein
- NPS (ABB90279.1; 2325 aa, - strand): non-ribosomal peptide synthetase. predicted role: biosynthetic; domain order AMP-binding - PCP - Condensation_DCL - AMP-binding - PCP - NAD_binding_4
- MCT (ABB90280.1; 396 aa, + strand): monocarboxylate transporter like-protein. predicted role: transport
- KAT (ABB90281.1; 338 aa, + strand): K+ channel protein. predicted role: biosynthetic, additional
- PKS13 (ABB90282.1; 2036 aa, - strand): polyketide synthase. predicted role: biosynthetic; domain order SAT - PKS_KS(Iterative-KS) - PKS_AT - PT - ACP - Thioesterase
- PKS4 (ABB90283.1; 2345 aa, + strand): polyketide synthase. predicted role: biosynthetic; domain order PKS_KS(Iterative-KS) - PKS_AT - PKS_DH - PKS_ER - PKS_KR - PKS_PP
- ZEB1 (ABB90284.1; 565 aa, + strand): isoamyl alcohol oxidase. predicted role: biosynthetic, additional
- ZEB2 (ABB90285.1; 332 aa, - strand): bZIP domain-containing transcription factor
- STK (ABB90286.1; 343 aa, + strand): protein kinase Eg2-like protein. predicted role: regulatory; domains Pkinase
- ACA (ABB90287.1; 1284 aa, - strand): Ca2+ ATPase. predicted role: other

References: PMID 16262793, PMID 16751498, PMID 19159310, PMID 21833740, PMID 26036360, doi:10.4172/2476-2067.1000102

This cluster makes zearalenone (MIBiG BGC0001057).

Compounds
- zearalenone: C18H22O5, 318.1467 Da; SMILES C[C@H]1CCCC(=O)CCC/C=C/C2=C(C(=CC(=C2)O)O)C(=O)O1; bioactivity: cytotoxic at 5.1 µg/mL, cytotoxic at 44.0 µg/mL; database ids pubchem:5281576